apo carotenoid monoterpenoid

SwissLipids class SLM:000782252.
Parent class: terpenoid
ChEBI: CHEBI:49247
Lipid structures in the class: 1